Unlocking the Power of Plant-Derived Natural Products: Therapeutic Benefits for Cognitive Health and Neuropsychiatric Symptoms in Dementia-Related Diseases
Unlocking the Power of Plant-Derived Natural Products: Therapeutic Benefits for Cognitive Health and Neuropsychiatric Symptoms in Dementia-Related Diseases. Sachiko Koyama, et al. Plants (Basel). 2026 Jun;15(11). PMC13259002, F1

Examples of influence of β-caryophyllene on upregulation of (a) Sonic Hedgehog signaling pathways, (b) planar cell polarity (PCP) signaling pathway, (c) fibroblast growth factor (FGF) signaling pathway, and (d) Wnt/beta-catenin signaling pathway in wound healing of mice with experimental skin excision, suggesting its mechanisms of action in enhancing cutaneous re-epithelialization. Pink color indicates genes upregulated in signaling pathway (from Koyama et al. 2019 [50]). (The image is licensed under Creative Commons Attribution License (CC BY 4.0).)

Automatic matches of the figure's words to Homo sapiens gene names (unchecked): DAAM1, ATF2, JUN, MAK, SUFU
